Organism: Homo sapiens

Ligands in cell-cell communication lists:
ALDH1A1 (Aldehyde dehydrogenase 1A1): listed by OmniPath ligrecextra
ALDH1A2 (Retinal dehydrogenase 2): listed by OmniPath ligrecextra
ALDH1A3 (Retinaldehyde dehydrogenase 3): listed by OmniPath ligrecextra

Receptor: CRABP2+RARB+RXRB